MNXR97358: Dihydroxy-acid dehydratase (2,3-dihydroxy-3-methylbutanoate)

Reaction: 3-methyl-2-oxobutanoate (MNXM732866) + H2O (WATER) = (2R)-2,3-dihydroxy-3-methylbutanoate (MNXM734)
Mass and charge balanced.
EC numbers: 4.2.1.9 (dihydroxy-acid dehydratase)

The same reaction in each source database:
- BiGG DHAD1 (Dihydroxy-acid dehydratase (2,3-dihydroxy-3-methylbutanoate)): 3-Methyl-2-oxobutanoate + H2O H2O = (R)-2,3-Dihydroxy-3-methylbutanoate
- BiGG DHAD1m (Dihydroxy acid dehydratase 2 3 dihydroxy 3 methylbutanoate mitochondrial): 3-Methyl-2-oxobutanoate + H2O H2O = (R)-2,3-Dihydroxy-3-methylbutanoate
- BiGG DHAD_3mob_h (Dihydroxy-acid dehydratase, 3-Methyl-2-oxobutanoate, chloroplast): 3-Methyl-2-oxobutanoate + H2O H2O = (R)-2,3-Dihydroxy-3-methylbutanoate
- KEGG R01209 (2,3-dihydroxy-3-methylbutanoate hydro-lyase): 2,3-Dihydroxy-3-methylbutanoate <=> 3-Methyl-2-oxobutanoic acid + H2O
- KEGG R04441 ((R)-2,3-dihydroxy-3-methylbutanoate hydro-lyase): (R)-2,3-Dihydroxy-3-methylbutanoate <=> 3-Methyl-2-oxobutanoic acid + H2O
- MetaCyc DIHYDROXYISOVALDEHYDRAT-RXN: (2R)-2,3-dihydroxy-3-methylbutanoate => 3-methyl-2-oxobutanoate + H2O
- Rhea 20936: 2,3-dihydroxy-3-methylbutanoate = 3-methyl-2-oxobutanoate + H2O
- Rhea 24809: (2R)-2,3-dihydroxy-3-methylbutanoate = 3-methyl-2-oxobutanoate + H2O
- SABIO-RK 1442: 2,3-Dihydroxy-3-methylbutanoate = H2O + alpha-Ketovaline
- ModelSEED rxn00898 (2,3-Dihydroxy-3-methylbutanoate hydro-lyase; R01209): 2,3-Dihydroxy-isovalerate = H2O + 3-Methyl-2-oxobutanoate
- ModelSEED rxn15467 ((R)-2,3-Dihydroxy-3-methylbutanoate hydro-lyase; R04441; dihydroxy-acid dehydratase (2,3-dihydroxy-3-methylbutanoate); dihydroxy-acid dehydratase, 3-Methyl-2-oxobutanoate): (R)-2,3-Dihydroxy-3-methylbutanoate = H2O + 3-Methyl-2-oxobutanoate
- ModelSEED rxn19544 (alpha,beta-dihydroxyisovalerate dehydratase; 2,3-dihydroxy-3-methylbutanoate hydro-lyase (3-methyl-2-oxobutanoate-forming); 2,3-dihydroxy-acid hydro-lyase; 2,3-dihydroxyisovalerate dehydratase; DHAD; DIHYDROXYISOVALDEHYDRAT-RXN.c; Dihydroxy-acid dehydratase; acetohydroxyacid dehydratase; alpha,beta-dihydroxyacid dehydratase; dihydroxy acid dehydrase; dihydroxy-acid dehydratase): DIOH-ISOVALERATE = H2O + 3-Methyl-2-oxobutanoate
- ModelSEED rxn27817 (Dihydroxy-acid dehydratase; 2,3-dihydroxy-3-methylbutanoate hydro-lyase (3-methyl-2-oxobutanoate-forming); 2,3-dihydroxy-acid hydro-lyase; 2,3-dihydroxyisovalerate dehydratase; DHAD; DIHYDROXYISOVALDEHYDRAT-RXN.d; acetohydroxyacid dehydratase; alpha,beta-dihydroxyacid dehydratase; alpha,beta-dihydroxyisovalerate dehydratase; dihydroxy acid dehydrase; dihydroxy-acid dehydratase): DIOH-ISOVALERATE = H2O + 3-Methyl-2-oxobutanoate
- ModelSEED rxn30367 (dihydroxy-acid dehydratase (2,3-dihydroxy-3-methylbutanoate), mitochondrial; (R)-2,3-Dihydroxy-3-methylbutanoate hydro-lyase; DHAD1m; dihydroxy-acid dehydratase (2,3-dihydroxy-3-methylbutanoate); dihydroxy-acid dehydratase, 3-Methyl-2-oxobutanoate): (R)-2,3-Dihydroxy-3-methylbutanoate = H2O + 3-Methyl-2-oxobutanoate
- ModelSEED rxn30657 (DIHYDROXYISOVALDEHYDRAT-RXN; 2,3-dihydroxy-3-methylbutanoate hydro-lyase (3-methyl-2-oxobutanoate-forming); 2,3-dihydroxy-acid hydro-lyase; 2,3-dihydroxyisovalerate dehydratase; DHAD; Dihydroxy-acid dehydratase; acetohydroxyacid dehydratase; alpha,beta-dihydroxyacid dehydratase; alpha,beta-dihydroxyisovalerate dehydratase; dihydroxy acid dehydrase; dihydroxy-acid dehydratase; reac_296): DIOH-ISOVALERATE = H2O + 3-Methyl-2-oxobutanoate
- ModelSEED rxn32553 (2,3-Dihydroxy-3-methylbutanoate hydro-lyase; rxn634_p): 2,3-Dihydroxy-isovalerate = H2O + 3-Methyl-2-oxobutanoate
- ModelSEED rxn35527 (dihydroxy-acid dehydratase, 3-Methyl-2-oxobutanoate, chloroplast; (R)-2,3-Dihydroxy-3-methylbutanoate hydro-lyase; R_DHAD_LPAREN_3mob_RPAREN_h; dihydroxy-acid dehydratase (2,3-dihydroxy-3-methylbutanoate); dihydroxy-acid dehydratase, 3-Methyl-2-oxobutanoate): (R)-2,3-Dihydroxy-3-methylbutanoate = H2O + 3-Methyl-2-oxobutanoate
- VMH DHAD1: (R)-2,3-Dihydroxy-3-methylbutanoate => Water + 3-methyl-2-oxobutanoate
